2-hydroxyestrone
Micropogonias undulatus, Comparative Toxicogenomics Database, MeSH C024980

2-hydroxyestrone binds to protein:
- ESR1, ESR2A, ESR2B (PMID 15001543)
